Ethylbenzene degradation

ModelSEED model template for Gram-negative bacteria, version 7. Each reaction is followed by the functional roles that bring it into a model.

NADH + O2 + H+ + Ethylenzene => NAD + cis-1,2-Dihydro-3-ethylcatechol (rxn03740; conditional)
NAD + cis-1,2-Dihydro-3-ethylcatechol <=> NADH + H+ + 3-Ethylcatechol (rxn03624; conditional)
O2 + 3-Ethylcatechol => H+ + 2-Hydroxy-6-oxo-octa-2,4-dienoate (rxn03716; gapfilling)
H2O + 2-Hydroxy-6-oxo-octa-2,4-dienoate <=> H+ + Propionate + Oxopent-4-enoate (rxn03667; conditional)
ATP + CoA + Benzoyl acetate => PPi + AMP + Benzoyl acetyl-CoA (rxn03752; conditional)
CoA + Benzoyl acetyl-CoA <=> Acetyl-CoA + H+ + Benzoyl-CoA (rxn03796; conditional)
CO2 + Acetophenone <=> H+ + Benzoyl acetate (rxn03753; conditional)
O2 + 2 Acetophenone => 2 2-Hydroxyacetophenone (rxn03727; conditional)
NADH + O2 + H+ + Ethylenzene => H2O + NAD + (S)-1-Phenylethanol (rxn11656; conditional)
NADH + O2 + H+ + (S)-1-Phenylethanol => 2 H2O + NAD + Acetophenone (rxn11657; conditional)